Organism: Bacillus subtilis 168
Source: SubtiWiki

Genes in order:
1. ydiO (BSU_06060)
2. ydiP (BSU_06070)

Repressed by: lexA

Operon: ydiO to ydiP operon
